YKL107W (SGD:S000001590)
Organism: Saccharomyces cerevisiae S288C
Type: Gene Ontology causal activity model

Annotated activities:
- YKL107W has aldehyde dehydrogenase (NAD+) activity [PMID 31115629]
- YKL107W acts in response to furfural [PMID 31115629]
Other statements:
- YKL107W (located in endoplasmic reticulum) [PMID 31115629]